RHEA:40971: 1-hexadecanoyl-2-(9Z,12Z-octadecadienoyl)-sn-glycero-3-phosphocholine + H2O = 2-(9Z,12Z-octadecadienoyl)-sn-glycero-3-phosphocholine + hexadecanoate + H(+)

Participants:
- 1-hexadecanoyl-2-(9Z,12Z-octadecadienoyl)-sn-glycero-3-phosphocholine: CHEBI:73002; formula C42H80NO8P, charge 0; SMILES CCCCC/C=C\C/C=C\CCCCCCCC(=O)O[C@H](COC(=O)CCCCCCCCCCCCCCC)COP(=O)([O-])OCC[N+](C)(C)C
- H2O [water]: CHEBI:15377; formula H2O, charge 0; SMILES O
- 2-(9Z,12Z-octadecadienoyl)-sn-glycero-3-phosphocholine [2-linoleoyl-sn-glycero-3-phosphocholine]: CHEBI:76084; formula C26H50NO7P, charge 0; SMILES CCCCC/C=C\C/C=C\CCCCCCCC(=O)O[C@H](CO)COP(=O)([O-])OCC[N+](C)(C)C
- hexadecanoate: CHEBI:7896; formula C16H31O2, charge -1; SMILES CCCCCCCCCCCCCCCC(=O)[O-]
- H(+) [hydron]: CHEBI:15378; formula H, charge 1; SMILES [H+]
Reaction SMILES (left to right): CCCCC/C=C\C/C=C\CCCCCCCC(=O)O[C@H](COC(=O)CCCCCCCCCCCCCCC)COP(=O)([O-])OCC[N+](C)(C)C.[H]O[H]>>CCCCC/C=C\C/C=C\CCCCCCCC(=O)O[C@H](CO)COP(=O)([O-])OCC[N+](C)(C)C.CCCCCCCCCCCCCCCC(=O)[O-].[H+]
Status: approved, chemically balanced.

Enzymes curated in Swiss-Prot (11 proteins, 8 organisms):
- Arabidopsis thaliana (Mouse-ear cress): DAD1, Phospholipase A(1) DAD1, chloroplastic (Q948R1; physiological direction left-to-right; experimental; PMID:11595796)
- Homo sapiens (Human): PLAAT3, Phospholipase A and acyltransferase 3 (P53816; physiological direction left-to-right; experimental; PMID:22923616); PLB1, Phospholipase B1, membrane-associated (Q6P1J6; physiological direction left-to-right; by similarity)
- Oryctolagus cuniculus (Rabbit): PLB1, Phospholipase B1, membrane-associated (Q05017; physiological direction left-to-right; experimental; PMID:8509424)
- Cavia porcellus (Guinea pig): PLB1, Phospholipase B1, membrane-associated (O70320; physiological direction left-to-right; by similarity)
- Monodelphis domestica (Gray short-tailed opossum): PLB1, Phospholipase B1, membrane-associated (Q06HQ7; physiological direction left-to-right; by similarity)
- Mus musculus (Mouse): Plb1, Phospholipase B1, membrane-associated (Q3TTY0; physiological direction left-to-right; by similarity); Plaat3, Phospholipase A and acyltransferase 3 (Q8R3U1; physiological direction left-to-right; by similarity)
- Pongo abelii (Sumatran orangutan) (Pongo pygmaeus abelii): PLAAT3, Phospholipase A and acyltransferase 3 (Q5R611; physiological direction left-to-right; by similarity)
- Rattus norvegicus (Rat): Plb1, Phospholipase B1, membrane-associated (O54728; physiological direction left-to-right; by similarity); Plaat3, Phospholipase A and acyltransferase 3 (P53817; physiological direction left-to-right; by similarity)

Literature: PMID:11595796, PMID:8509424, PMID:22923616
